CTP biosynthesis via de novo pathway in Methanosphaera stadtmanae (strain ATCC 43021 / DSM 3091 / JCM 11832 / MCB-3)

Class: Pyrimidine metabolism

Sub-pathway: UDP from UMP (UMPK route)
Step 1 of 1: Uridylate kinase, gene pyrH (Msp_1362), UniProt Q2NEL4, EC 2.7.4.22
  UMP + ATP = UDP + ADP [RHEA:24400]
  Regulation: Inhibited by UTP.
  Location: Cytoplasm
  Evidence for the pathway: by sequence model

Sub-pathway: CTP from UDP
Step 2 of 2: CTP synthase, gene pyrG (Msp_0453), UniProt Q2NH50, EC 6.3.4.2
  UTP + L-glutamine + ATP + H2O = CTP + L-glutamate + ADP + phosphate + 2 H(+) [RHEA:26426]
  L-glutamine + H2O = L-glutamate + NH4(+) [RHEA:15889]
  UTP + NH4(+) + ATP = CTP + ADP + phosphate + 2 H(+) [RHEA:16597]
  Regulation: Allosterically activated by GTP, when glutamine is the substrate; GTP has no effect on the reaction when ammonia is the substrate. The allosteric effector GTP functions by stabilizing the protein conformation that binds the tetrahedral intermediate(s) formed during glutamine hydrolysis. Inhibited by the product CTP, via allosteric rather than competitive inhibition.
  Evidence for the pathway: by sequence model
